cinchona alkaloids biosynthesis

Organisms with evidence: not recorded in this copy
Source: MetaCyc

Reaction steps:
1. 3-α(S)-strictosidine => corynantheal (RXN-22301)
   no enzyme is linked to this step in the database
2. corynantheal + an oxidized unknown electron carrier => cinchoninone + a reduced unknown electron carrier (RXN-9218)
   no enzyme is linked to this step in the database
3. 2 cinchoninone + 2 NADPH + 4 H+ <=> cinchonidine + cinchonine + 2 NADP+ (EC 1.1.1.-; RXN-9211)
   enzyme: cinchoninone:NADPH oxidoreductase, gene not recorded (protein cinchoninone:NADPH oxidoreductase II)
4. corynantheal => quinidinone (RXN-9219)
   no enzyme is linked to this step in the database
   follows step 1
5. 2 quinidinone + 2 NADPH + 4 H+ <=> quinine + quinidine + 2 NADP+ (EC 1.1.1.-; RXN-9212)
   enzyme: quindinone:NADPH oxidoreductase, gene not recorded (protein cinchoninone:NADPH oxidoreductase II)

Identifier: PWY-5848
Synonyms: quinidine biosynthesis; cinchonine biosynthesis; cinchonidine biosynthesis; antimalarial alkaloids biosynthesis; quinine biosynthesis
Pathway class: Quinoline Alkaloid Biosynthesis
Expected taxonomic range: Cinchonoideae
